RHEA:26180: N-acetyl-1-D-myo-inositol-2-amino-2-deoxy-alpha-D-glucopyranoside deacetylase

Enzyme classification: EC 3.5.1.103, N-acetyl-1-D-myo-inositol-2-amino-2-deoxy-alpha-D-glucopyranoside deacetylase
Equation: 1D-myo-inositol 2-acetamido-2-deoxy-alpha-D-glucopyranoside + H2O = 1D-myo-inositol 2-amino-2-deoxy-alpha-D-glucopyranoside + acetate
Left side:
- 1D-myo-inositol 2-acetamido-2-deoxy-alpha-D-glucopyranoside [1D-myo-inositol 2-acetamido-2-deoxy-α-D-glucopyranoside]: CHEBI:52442; formula C14H25NO11, charge 0; SMILES CC(=O)N[C@H]1[C@@H](O[C@@H]2[C@H](O)[C@H](O)[C@@H](O)[C@H](O)[C@H]2O)O[C@H](CO)[C@@H](O)[C@@H]1O
- H2O [water]: CHEBI:15377; formula H2O, charge 0; SMILES O
Right side:
- 1D-myo-inositol 2-amino-2-deoxy-alpha-D-glucopyranoside [1D-myo-inositol 2-ammonio-2-deoxy-α-D-glucopyranoside]: CHEBI:58886; formula C12H24NO10, charge 1; SMILES [NH3+][C@H]1[C@@H](O[C@@H]2[C@H](O)[C@H](O)[C@@H](O)[C@H](O)[C@H]2O)O[C@H](CO)[C@@H](O)[C@@H]1O
- acetate: CHEBI:30089; formula C2H3O2, charge -1; SMILES CC(=O)[O-]
Reaction SMILES (left to right): CC(=O)N[C@H]1[C@@H](O[C@@H]2[C@H](O)[C@H](O)[C@@H](O)[C@H](O)[C@H]2O)O[C@H](CO)[C@@H](O)[C@@H]1O.[H]O[H]>>[NH3+][C@H]1[C@@H](O[C@@H]2[C@H](O)[C@H](O)[C@@H](O)[C@H](O)[C@H]2O)O[C@H](CO)[C@@H](O)[C@@H]1O.CC(=O)[O-]
Status: approved, chemically balanced.
Gene Ontology function: GO:0035595 N-acetylglucosaminylinositol deacetylase activity
Cross-references: MetaCyc RXN1G-2; KEGG R09651

Enzymes curated in Swiss-Prot (66 proteins, 61 organisms):
- Acidothermus cellulolyticus (strain ATCC 43068 / DSM 8971 / 11B): mshB, 1D-myo-inositol 2-acetamido-2-deoxy-alpha-D-glucopyranoside deacetylase (A0LW30; by sequence model)
- Actinosynnema mirum (strain ATCC 29888 / DSM 43827 / JCM 3225 / NBRC 14064 / NCIMB 13271 / NRRL B-12336 / IMRU 3971 / 101): mshB, 1D-myo-inositol 2-acetamido-2-deoxy-alpha-D-glucopyranoside deacetylase (C6WKX3; by sequence model)
- Catenulispora acidiphila (strain DSM 44928 / JCM 14897 / NBRC 102108 / NRRL B-24433 / ID139908): mshB1, 1D-myo-inositol 2-acetamido-2-deoxy-alpha-D-glucopyranoside deacetylase 1 (C7Q0R3; by sequence model); mshB2, 1D-myo-inositol 2-acetamido-2-deoxy-alpha-D-glucopyranoside deacetylase 2 (C7Q4X5; by sequence model); mshB3, 1D-myo-inositol 2-acetamido-2-deoxy-alpha-D-glucopyranoside deacetylase 3 (C7QKE2; by sequence model)
- Corynebacterium diphtheriae (strain ATCC 700971 / NCTC 13129 / Biotype gravis): mshB, 1D-myo-inositol 2-acetamido-2-deoxy-alpha-D-glucopyranoside deacetylase (Q6NI09; by sequence model)
- Corynebacterium efficiens (strain DSM 44549 / YS-314 / AJ 12310 / JCM 11189 / NBRC 100395): mshB, 1D-myo-inositol 2-acetamido-2-deoxy-alpha-D-glucopyranoside deacetylase (Q8FQG1; by sequence model)
- Corynebacterium glutamicum (strain ATCC 13032 / DSM 20300 / JCM 1318 / BCRC 11384 / CCUG 27702 / LMG 3730 / NBRC 12168 / NCIMB 10025 / NRRL B-2784 / 534): mshB, 1D-myo-inositol 2-acetamido-2-deoxy-alpha-D-glucopyranoside deacetylase (Q8NRE9; by sequence model)
- Corynebacterium glutamicum (strain R): mshB, 1D-myo-inositol 2-acetamido-2-deoxy-alpha-D-glucopyranoside deacetylase (A4QD64; by sequence model)
- Corynebacterium jeikeium (strain K411): mshB, 1D-myo-inositol 2-acetamido-2-deoxy-alpha-D-glucopyranoside deacetylase (Q4JUD7; by sequence model)
- Corynebacterium kroppenstedtii (strain DSM 44385 / JCM 11950 / CIP 105744 / CCUG 35717): mshB, 1D-myo-inositol 2-acetamido-2-deoxy-alpha-D-glucopyranoside deacetylase (C4LHT4; by sequence model)
- Corynebacterium urealyticum (strain ATCC 43042 / DSM 7109): mshB, 1D-myo-inositol 2-acetamido-2-deoxy-alpha-D-glucopyranoside deacetylase (B1VFT1; by sequence model)
- Frankia alni (strain DSM 45986 / CECT 9034 / ACN14a): mshB2, 1D-myo-inositol 2-acetamido-2-deoxy-alpha-D-glucopyranoside deacetylase 2 (Q0RCR9; by sequence model); mshB1, 1D-myo-inositol 2-acetamido-2-deoxy-alpha-D-glucopyranoside deacetylase 1 (Q0RKY6; by sequence model)
- Frankia casuarinae (strain DSM 45818 / CECT 9043 / HFP020203 / CcI3): mshB2, 1D-myo-inositol 2-acetamido-2-deoxy-alpha-D-glucopyranoside deacetylase 2 (Q2J678; by sequence model); mshB1, 1D-myo-inositol 2-acetamido-2-deoxy-alpha-D-glucopyranoside deacetylase 1 (Q2J7C9; by sequence model)
- Geodermatophilus obscurus (strain ATCC 25078 / DSM 43160 / JCM 3152 / CCUG 61914 / KCC A-0152 / KCTC 9177 / NBRC 13315 / NRRL B-3577 / G-20): mshB, 1D-myo-inositol 2-acetamido-2-deoxy-alpha-D-glucopyranoside deacetylase (D2S9Y0; by sequence model)
- Gordonia bronchialis (strain ATCC 25592 / DSM 43247 / BCRC 13721 / JCM 3198 / KCTC 3076 / NBRC 16047 / NCTC 10667) (Rhodococcus bronchialis): mshB, 1D-myo-inositol 2-acetamido-2-deoxy-alpha-D-glucopyranoside deacetylase (D0LD40; by sequence model)
- Kineococcus radiotolerans (strain ATCC BAA-149 / DSM 14245 / SRS30216): mshB, 1D-myo-inositol 2-acetamido-2-deoxy-alpha-D-glucopyranoside deacetylase (A6W733; by sequence model)
- Kribbella flavida (strain DSM 17836 / JCM 10339 / NBRC 14399): mshB, 1D-myo-inositol 2-acetamido-2-deoxy-alpha-D-glucopyranoside deacetylase (D2PN56; by sequence model)
- Mycobacterium avium (strain 104): mshB, 1D-myo-inositol 2-acetamido-2-deoxy-alpha-D-glucopyranoside deacetylase (A0QCB7; by sequence model)
- Mycobacterium bovis (strain ATCC BAA-935 / AF2122/97): mshB, 1D-myo-inositol 2-acetamido-2-deoxy-alpha-D-glucopyranoside deacetylase (Q7U0H2; by sequence model)
- Mycobacterium bovis (strain BCG / Pasteur 1173P2): mshB, 1D-myo-inositol 2-acetamido-2-deoxy-alpha-D-glucopyranoside deacetylase (A1KHW1; by sequence model)
- Mycobacterium bovis (strain BCG / Tokyo 172 / ATCC 35737 / TMC 1019): mshB, 1D-myo-inositol 2-acetamido-2-deoxy-alpha-D-glucopyranoside deacetylase (C1AMG5; by sequence model)
- Mycobacterium leprae (strain Br4923): mshB, 1D-myo-inositol 2-acetamido-2-deoxy-alpha-D-glucopyranoside deacetylase (B8ZRQ3; by sequence model)
- Mycobacterium leprae (strain TN): mshB, 1D-myo-inositol 2-acetamido-2-deoxy-alpha-D-glucopyranoside deacetylase (Q9CBX4; by sequence model)
- Mycobacterium marinum (strain ATCC BAA-535 / M): mshB, 1D-myo-inositol 2-acetamido-2-deoxy-alpha-D-glucopyranoside deacetylase (B2HSB3; by sequence model)
- Mycobacterium sp. (strain JLS): mshB, 1D-myo-inositol 2-acetamido-2-deoxy-alpha-D-glucopyranoside deacetylase (A3Q4F8; by sequence model)
- Mycobacterium sp. (strain KMS): mshB, 1D-myo-inositol 2-acetamido-2-deoxy-alpha-D-glucopyranoside deacetylase (A1UKE3; by sequence model)
- Mycobacterium sp. (strain MCS): mshB, 1D-myo-inositol 2-acetamido-2-deoxy-alpha-D-glucopyranoside deacetylase (Q1B4P5; by sequence model)
- Mycobacterium tuberculosis (strain ATCC 25177 / H37Ra): mshB, 1D-myo-inositol 2-acetamido-2-deoxy-alpha-D-glucopyranoside deacetylase (A5U1L9; by sequence model)
- Mycobacterium tuberculosis (strain ATCC 25618 / H37Rv): mshB, 1D-myo-inositol 2-acetamido-2-deoxy-alpha-D-glucopyranoside deacetylase (P9WJN3)
- Mycobacterium tuberculosis (strain CDC 1551 / Oshkosh): mshB, 1D-myo-inositol 2-acetamido-2-deoxy-alpha-D-glucopyranoside deacetylase (P9WJN2)
- Mycobacterium tuberculosis (strain F11): mshB, 1D-myo-inositol 2-acetamido-2-deoxy-alpha-D-glucopyranoside deacetylase (A5WLJ9; by sequence model)
- Mycobacterium tuberculosis (strain KZN 1435 / MDR): mshB, 1D-myo-inositol 2-acetamido-2-deoxy-alpha-D-glucopyranoside deacetylase (C6DUY7; by sequence model)
- Mycobacterium ulcerans (strain Agy99): mshB, 1D-myo-inositol 2-acetamido-2-deoxy-alpha-D-glucopyranoside deacetylase (A0PMQ6; by sequence model)
- Mycobacteroides abscessus (strain ATCC 19977 / DSM 44196 / CCUG 20993 / CIP 104536 / JCM 13569 / NCTC 13031 / TMC 1543 / L948) (Mycobacterium abscessus): mshB, 1D-myo-inositol 2-acetamido-2-deoxy-alpha-D-glucopyranoside deacetylase (B1MLH7; by sequence model)
- Mycolicibacterium gilvum (strain PYR-GCK) (Mycobacterium gilvum (strain PYR-GCK)): mshB, 1D-myo-inositol 2-acetamido-2-deoxy-alpha-D-glucopyranoside deacetylase (A4T907; by sequence model)
- Mycolicibacterium paratuberculosis (strain ATCC BAA-968 / K-10) (Mycobacterium paratuberculosis): mshB, 1D-myo-inositol 2-acetamido-2-deoxy-alpha-D-glucopyranoside deacetylase (Q73WP7; by sequence model)
- Mycolicibacterium smegmatis (strain ATCC 700084 / mc(2)155) (Mycobacterium smegmatis): mshB, 1D-myo-inositol 2-acetamido-2-deoxy-alpha-D-glucopyranoside deacetylase (A0R2I7)
- Mycolicibacterium vanbaalenii (strain DSM 7251 / JCM 13017 / BCRC 16820 / KCTC 9966 / NRRL B-24157 / PYR-1) (Mycobacterium vanbaalenii): mshB, 1D-myo-inositol 2-acetamido-2-deoxy-alpha-D-glucopyranoside deacetylase (A1TDR0; by sequence model)
- Nakamurella multipartita (strain ATCC 700099 / DSM 44233 / CIP 104796 / JCM 9543 / NBRC 105858 / Y-104) (Microsphaera multipartita): mshB, 1D-myo-inositol 2-acetamido-2-deoxy-alpha-D-glucopyranoside deacetylase (C8XJN6; by sequence model)
- Nocardia farcinica (strain IFM 10152): mshB, 1D-myo-inositol 2-acetamido-2-deoxy-alpha-D-glucopyranoside deacetylase (Q5YQD2; by sequence model)
- Nocardioides sp. (strain ATCC BAA-499 / JS614): mshB, 1D-myo-inositol 2-acetamido-2-deoxy-alpha-D-glucopyranoside deacetylase (A1SFT8; by sequence model)
- Nocardiopsis dassonvillei (strain ATCC 23218 / DSM 43111 / CIP 107115 / JCM 7437 / KCTC 9190 / NBRC 14626 / NCTC 10488 / NRRL B-5397 / IMRU 509) (Actinomadura dassonvillei): mshB, 1D-myo-inositol 2-acetamido-2-deoxy-alpha-D-glucopyranoside deacetylase (D7B6L8; by sequence model)
- Parafrankia sp. (strain EAN1pec): mshB, 1D-myo-inositol 2-acetamido-2-deoxy-alpha-D-glucopyranoside deacetylase (A8L1A5; by sequence model)
- Rhodococcus erythropolis (strain PR4 / NBRC 100887): mshB, 1D-myo-inositol 2-acetamido-2-deoxy-alpha-D-glucopyranoside deacetylase (C1A2R3; by sequence model)
- Rhodococcus jostii (strain RHA1): mshB, 1D-myo-inositol 2-acetamido-2-deoxy-alpha-D-glucopyranoside deacetylase (Q0S424; by sequence model)
- Rhodococcus opacus (strain B4): mshB, 1D-myo-inositol 2-acetamido-2-deoxy-alpha-D-glucopyranoside deacetylase (C1AZH2; by sequence model)
- Saccharomonospora viridis (strain ATCC 15386 / DSM 43017 / JCM 3036 / CCUG 5913 / NBRC 12207 / NCIMB 9602 / P101) (Thermoactinomyces viridis): mshB, 1D-myo-inositol 2-acetamido-2-deoxy-alpha-D-glucopyranoside deacetylase (C7MY07; by sequence model)
- Saccharopolyspora erythraea (strain ATCC 11635 / DSM 40517 / JCM 4748 / NBRC 13426 / NCIMB 8594 / NRRL 2338): mshB1, 1D-myo-inositol 2-acetamido-2-deoxy-alpha-D-glucopyranoside deacetylase 1 (A4F8G5; by sequence model); mshB2, 1D-myo-inositol 2-acetamido-2-deoxy-alpha-D-glucopyranoside deacetylase 2 (A4F9Z0; by sequence model)
- Salinispora arenicola (strain CNS-205): mshB, 1D-myo-inositol 2-acetamido-2-deoxy-alpha-D-glucopyranoside deacetylase (A8M3H2; by sequence model)
- Salinispora tropica (strain ATCC BAA-916 / DSM 44818 / JCM 13857 / NBRC 105044 / CNB-440): mshB, 1D-myo-inositol 2-acetamido-2-deoxy-alpha-D-glucopyranoside deacetylase (A4XB95; by sequence model)
- Segniliparus rotundus (strain ATCC BAA-972 / CDC 1076 / CIP 108378 / DSM 44985 / JCM 13578): mshB, 1D-myo-inositol 2-acetamido-2-deoxy-alpha-D-glucopyranoside deacetylase (D6ZE32; by sequence model)
- Stackebrandtia nassauensis (strain DSM 44728 / CIP 108903 / NRRL B-16338 / NBRC 102104 / LLR-40K-21): mshB, 1D-myo-inositol 2-acetamido-2-deoxy-alpha-D-glucopyranoside deacetylase (D3PW16; by sequence model)
- Streptomyces avermitilis (strain ATCC 31267 / DSM 46492 / JCM 5070 / NBRC 14893 / NCIMB 12804 / NRRL 8165 / MA-4680): mshB, 1D-myo-inositol 2-acetamido-2-deoxy-alpha-D-glucopyranoside deacetylase (Q82IJ5; by sequence model)
- Streptomyces bingchenggensis (strain BCW-1): mshB, 1D-myo-inositol 2-acetamido-2-deoxy-alpha-D-glucopyranoside deacetylase (D7BQJ3; by sequence model)
- Streptomyces coelicolor (strain ATCC BAA-471 / A3(2) / M145): mshB, 1D-myo-inositol 2-acetamido-2-deoxy-alpha-D-glucopyranoside deacetylase (Q9F344; by sequence model)
- Streptomyces griseus subsp. griseus (strain JCM 4626 / CBS 651.72 / NBRC 13350 / KCC S-0626 / ISP 5235): mshB, 1D-myo-inositol 2-acetamido-2-deoxy-alpha-D-glucopyranoside deacetylase (B1W1K9; by sequence model)
- Streptomyces scabiei (strain 87.22): mshB, 1D-myo-inositol 2-acetamido-2-deoxy-alpha-D-glucopyranoside deacetylase (C9ZBY0; by sequence model)
- Streptosporangium roseum (strain ATCC 12428 / DSM 43021 / JCM 3005 / KCTC 9067 / NCIMB 10171 / NRRL 2505 / NI 9100): mshB, 1D-myo-inositol 2-acetamido-2-deoxy-alpha-D-glucopyranoside deacetylase (D2B0T1; by sequence model)
- Thermobifida fusca (strain YX): mshB, 1D-myo-inositol 2-acetamido-2-deoxy-alpha-D-glucopyranoside deacetylase (Q47SP3; by sequence model)
- Thermobispora bispora (strain ATCC 19993 / DSM 43833 / CBS 139.67 / JCM 10125 / KCTC 9307 / NBRC 14880 / R51): mshB, 1D-myo-inositol 2-acetamido-2-deoxy-alpha-D-glucopyranoside deacetylase (D6Y7M2; by sequence model)
- Thermomonospora curvata (strain ATCC 19995 / DSM 43183 / JCM 3096 / KCTC 9072 / NBRC 15933 / NCIMB 10081 / Henssen B9): mshB, 1D-myo-inositol 2-acetamido-2-deoxy-alpha-D-glucopyranoside deacetylase (D1A8M1; by sequence model)
- Tsukamurella paurometabola (strain ATCC 8368 / DSM 20162 / CCUG 35730 / CIP 100753 / JCM 10117 / KCTC 9821 / NBRC 16120 / NCIMB 702349 / NCTC 13040) (Corynebacterium paurometabolum): mshB, 1D-myo-inositol 2-acetamido-2-deoxy-alpha-D-glucopyranoside deacetylase (D5UVX0; by sequence model)

Literature: PMID:12958317, PMID:14698305, PMID:11092856, PMID:16630724
